IFNA4
Organism: Homo sapiens
Protein name: Interferon alpha-4

Receptors in cell-cell communication lists:
IFNAR1 (Interferon alpha/beta receptor 1): listed by CellCall (via LIANA), CellTalkDB, ConnectomeDB2025, Guide to Pharmacology (via LIANA), LRdb, NicheNet v1, NicheNet v2, OmniPath ligrecextra, Pavlicev 2017, Ramilowski 2015, connectomeDB2020, iTALK; secreted ligand; literature supported; stimulation; PMID 21856167
IFNAR2 (Interferon alpha/beta receptor 2): listed by CellCall (via LIANA), CellTalkDB, ConnectomeDB2025, Guide to Pharmacology (via LIANA), LRdb, NicheNet v1, NicheNet v2, OmniPath ligrecextra, Pavlicev 2017, Ramilowski 2015, connectomeDB2020, iTALK; secreted ligand; literature supported; stimulation; PMID 21856167, 8969169
IFNAR1+IFNAR2: listed by CellCall (via LIANA), CellChatDB (via LIANA), CellChatDB v2, CellPhoneDB v5, Cellinker (via LIANA), ICELLNET (via LIANA), ICELLNET v2, LIANA consensus, OmniPath ligrecextra; IFN-I signalling; secreted signaling; KEGG: hsa04060; Signaling by Interferon; ligand-receptor; Cytokine: type 2; PMID 15032600, 21856167
IFNA2+IFNAR1+IFNAR2: listed by CellPhoneDB (via LIANA), OmniPath ligrecextra
PTPN6 (Tyrosine-protein phosphatase non-receptor type 6): listed by NicheNet v1; predicted